EC 6.5.1.8: 3'-phosphate/5'-hydroxy nucleic acid ligase

Reaction catalysed:
- a 3'-end 3'-phospho-ribonucleotide-RNA + a 5'-end dephospho-ribonucleoside-RNA + GTP = a ribonucleotidyl-ribonucleotide-RNA + GMP + diphosphate
- a 3'-end 2',3'-cyclophospho-ribonucleotide-RNA + a 5'-end dephospho-ribonucleoside-RNA + GTP + H2O = a ribonucleotidyl-ribonucleotide-RNA + GMP + diphosphate + H(+)
Comments:
- The enzyme is a 3'-5' nucleic acid ligase with the ability to join RNA with 3'-phosphate or 2',3'-cyclic-phosphate ends to RNA with 5'-hydroxy ends.
- It can also join DNA with 3'-phosphate ends to DNA with 5'-hydroxy ends, provided the DNA termini are unpaired.
- The enzyme is found in members of all three kingdoms of life, and is essential in metazoa for the splicing of intron-containing tRNAs.
- The reaction follows a three-step mechanism with initial activation of the enzyme by GTP hydrolysis, forming a phosphoramide bond between the guanylate and a histidine residue.
- The guanylate group is transferred to the 3'-phosphate terminus of the substrate, forming the capped structure [DNA/RNA]-3'-(5'-diphosphoguanosine).
- When a suitable 5'-OH end is available, the enzyme catalyzes an attack of the 5'-OH on the capped end to form a 3'-5' phosphodiester splice junction, releasing the guanylate.
- When acting on an RNA 2',3'-cyclic-phosphate, the enzyme catalyzes an additional reaction, hydrolyzing the cyclic phosphate to a 3'-phosphate.
- The metazoan enzyme requires activating cofactors in order to achieve multiple turnover catalysis.
Class: Ligases (EC 6.-.-.-) > Forming phosphoric ester bonds (EC 6.5.-.-) > Forming phosphoric ester bonds (EC 6.5.1.-)
Rhea reactions: a 3'-end 3'-phospho-ribonucleotide-RNA + a 5'-end dephospho-ribonucleoside-RNA + GTP = a ribonucleotidyl-ribonucleotide-RNA + GMP + diphosphate (RHEA:68076); a 3'-end 2',3'-cyclophospho-ribonucleotide-RNA + a 5'-end dephospho-ribonucleoside-RNA + GTP + H2O = a ribonucleotidyl-ribonucleotide-RNA + GMP + diphosphate + H(+) (RHEA:68080)
Cofactors recorded on its proteins: Mn(2+) (56)

Swiss-Prot proteins (56 in 52 organisms):
- Aedes aegypti (Yellowfever mosquito) (Culex aegypti): AAEL003336 (Q17FP1)
- Aeropyrum pernix (strain ATCC 700893 / DSM 11879 / JCM 9820 / NBRC 100138 / K1): rtcB (Q9YB37)
- Anopheles gambiae (African malaria mosquito): AGAP008147 (Q7Q412)
- Archaeoglobus fulgidus (strain ATCC 49558 / DSM 4304 / JCM 9628 / NBRC 100126 / VC-16): rtcB (O29399)
- Bos taurus (Bovine): RTCB (Q5E9T9)
- Branchiostoma floridae (Florida lancelet) (Amphioxus): BRAFLDRAFT_216547 (C3YN79)
- Brugia malayi (Filarial nematode worm): Bm1_49220 (A8QC60)
- Caenorhabditis elegans: rtcb-1 (P90838)
- Chlamydomonas reinhardtii (Chlamydomonas smithii): CHLREDRAFT_139581 (A8JC00)
- Culex quinquefasciatus (Southern house mosquito) (Culex pungens): CPIJ004874 (B0WCT9), CPIJ019543 (B0XKF3)
- Danio rerio (Zebrafish) (Brachydanio rerio): rtcb (Q6NZS4)
- Dictyostelium discoideum (Social amoeba): DDB_G0278481 (Q54Y09)
- Drosophila melanogaster (Fruit fly): RtcB (Q9VIW7)
- Entamoeba dispar (strain ATCC PRA-260 / SAW760): EDI_022970 (B0EAV2), EDI_260790 (B0EIW5)
- Entamoeba histolytica (strain ATCC 30459 / HM-1:IMSS / ABRM): EHI_169260 (C4M244), EHI_184560 (C4M6T2)
- Escherichia coli (strain ATCC 25922 / DSM 1103 / LMG 8223 / NCIMB 12210 / NCTC 12241 / WDCM 00013 / Seattle 1946): rtcB1 (P0DX92), rtcB2 (P0DX91)
- Escherichia coli (strain K12): rtcB (P46850)
- Homo sapiens (Human): RTCB (Q9Y3I0)
- Macaca fascicularis (Crab-eating macaque) (Cynomolgus monkey): RTCB (Q4R6X4)
- Methanocaldococcus jannaschii (strain ATCC 43067 / DSM 2661 / JAL-1 / JCM 10045 / NBRC 100440) (Methanococcus jannaschii): rtcB (Q58095)
- Methanococcus maripaludis (strain DSM 14266 / JCM 13030 / NBRC 101832 / S2 / LL): rtcB (Q6LXF9)
- Methanopyrus kandleri (strain AV19 / DSM 6324 / JCM 9639 / NBRC 100938): rtcB (Q8TUS2)
- Methanothermobacter thermautotrophicus (strain ATCC 29096 / DSM 1053 / JCM 10044 / NBRC 100330 / Delta H) (Methanobacterium thermoautotrophicum): rtcB (O27634)
- Micromonas commoda (Picoplanktonic green alga): MICPUN_59883 (C1E9Y5)
- Micromonas pusilla (strain CCMP1545) (Picoplanktonic green alga): MICPUCDRAFT_24370 (C1MI97)
- Monosiga brevicollis (Choanoflagellate): 24995 (A9UXG6)
- Mus musculus (Mouse): Rtcb (Q99LF4)
- Mycobacterium bovis (strain ATCC BAA-935 / AF2122/97): rtcB (P59975)
- Mycobacterium tuberculosis (strain ATCC 25618 / H37Rv): rtcB (P9WGW5)
- Mycobacterium tuberculosis (strain CDC 1551 / Oshkosh): rtcB (P9WGW4)
- Nanoarchaeum equitans (strain Kin4-M): rtcB (Q74MJ0)
- Nematostella vectensis (Starlet sea anemone): v1g198406 (A7RKF6)
- Ostreococcus lucimarinus (strain CCE9901): OSTLU_25152 (A4S3S3)
- Ostreococcus tauri (Marine green alga): Ot10g01930 (Q00ZY2)
- Papio anubis (Olive baboon): RTCB (A9CB42)
- Plasmodium berghei (strain Anka): RTCB (Q4YUZ9)
- Plasmodium falciparum (isolate 3D7): RTCB (Q8IIU6)
- Plasmodium knowlesi (strain H): PKH_090290 (B3L4K9)
- Plasmodium yoelii yoelii: PY03776 (Q7RI54)
- Pseudomonas aeruginosa (strain ATCC 15692 / DSM 22644 / CIP 104116 / JCM 14847 / LMG 12228 / 1C / PRS 101 / PAO1): armZ (Q9HT99)
- Pyrobaculum aerophilum (strain ATCC 51768 / DSM 7523 / JCM 9630 / CIP 104966 / NBRC 100827 / IM2): rtcB (Q8ZY09)
- Pyrococcus abyssi (strain GE5 / Orsay): rtcB (Q9V168)
- Pyrococcus furiosus (strain ATCC 43587 / DSM 3638 / JCM 8422 / Vc1): rtcB (Q8U0H4)
- Pyrococcus horikoshii (strain ATCC 700860 / DSM 12428 / JCM 9974 / NBRC 100139 / OT-3): rtcB (O59245)
- Rattus norvegicus (Rat): Rtcb (Q6AYT3)
- Sus scrofa (Pig): RTCB (Q19PY3)
- Thalassiosira pseudonana (Marine diatom) (Cyclotella nana): THAPSDRAFT_41953 (B8LBM8)
- Theileria annulata: TA10620 (Q4U923)
- Theileria parva (East coast fever infection agent): TP04_0661 (Q4N1R8)
- Thermococcus kodakarensis (strain ATCC BAA-918 / JCM 12380 / KOD1) (Pyrococcus kodakaraensis (strain KOD1)): rtcB (Q5JCZ1)
- Trichoplax adhaerens (Trichoplax reptans): TRIADDRAFT_18395 (B3RID0)
- Xenopus tropicalis (Western clawed frog) (Silurana tropicalis): rtcb (Q561P3)
